Valnoctamide (USAN/INN)
KEGG drug D02717
Also called: Axiquel (TN)

Properties:
* Formula: C8H17NO
* Exact mass: 143.1310
* Mol weight: 143.23

Efficacy:
* Tranquilizer

Interactions:
* DDI search

Classification:
* Anatomical Therapeutic Chemical (ATC) classification > N NERVOUS SYSTEM > N05 PSYCHOLEPTICS > N05C HYPNOTICS AND SEDATIVES > N05CM Other hypnotics and sedatives > N05CM13 Valnoctamide

Comment:
* ATC code: N05CM13

Cross-references:
* CAS: 4171-13-5
* PubChem: 17396884
* LigandBox: D02717
* NIKKAJI: J8.688F
